Organism: Homo sapiens
Modification: phosphorylation

Substrates and sites (the sources may list a subunit or partner of the modifying enzyme):
- MAP1S: Ser900 [PhosphoSite]

Enzyme: CDKL2
Protein name: Cyclin-dependent kinase-like 2